Pathway figure: HCV-induced ROS/JNK/Itch signaling pathway promotes VSP4A polyubiquitylation, leading to enhancement of VPS4A ATPase activity, thereby upregulating the release of HCV particles
Paper: Cellular Release of Infectious Hepatitis C Virus Particles via Endosomal Pathways. Lin Deng, et al. Viruses. 2023 Dec;15(12). PMC10747773, F4
Possible Homo sapiens genes, matched automatically to the figure's text: ITCH, CHMP1B, VPS4A

Caption: HCV-induced ROS/JNK/Itch signaling pathway promotes VSP4A polyubiquitylation, leading to enhancement of VPS4A ATPase activity, thereby upregulating the release of HCV particles. HCV infection induces mitochondrial ROS production and JNK activation, which phosphorylates Itch, a HECT-type E3 ubiquitin ligase, causing a conformational change and activation of Itch (step 1). Activated Itch promotes the polyubiquitylation of VPS4A (step 2), increasing its interaction with CHMP1B (step 3), which is involved in the promotion of VPS4A ATPase activity and formation of a VPS4A hexamer. Activated VPS4A dissociates ESCRT-III complex from endosomal membranes (step 4), resulting in membrane scission and formation of the MVB. Subsequently, ESCRT-MVB pathway-mediated HCV particle release is enhanced (step 5). P, phosphorylation; Ub, ubiquitylation
